CHEK/1/2 (Checkpoint homologs kinases)
Signalling relations curated in SPIKE. Organism: Homo sapiens.

Family with members: CHEK1, CHEK2